Relations of Homo sapiens MAPK1 in PathBank, through Pathway Commons
Pathway Commons derived these pairs by rule from the database's reactions. Any PMIDs belong to those reactions, and may not test the pair.

MAPK1 catalyses a step that precedes the step catalysed by MTAP; NT5C2; PYGL; TYMP; UPP2.